MetaCyc pathway class: Carbohydrate Biosynthesis

ModelSEED biochemistry holds 689 reactions in this class.

Narrower classes: Acetaldehyde Biosynthesis; ADP-sugar Biosynthesis; Alginate Biosynthesis; Alkane Biosynthesis; Alkene Biosynthesis; CDP-sugar Biosynthesis; CMP-3-deoxy-D-manno-octulosonate Biosynthesis; CMP-legionaminate biosynthesis; CMP-N-acetylneuraminate Biosynthesis; CMP-sugar Biosynthesis; dTDP-sugar Biosynthesis; GDP-sugar Biosynthesis; Gluconeogenesis; Glycan Biosynthesis; Glycogen and Starch Biosynthesis; Glycosaminoglycan Biosynthesis; Itaconate Biosynthesis; Olefin Biosynthesis; Oligosaccharide Biosynthesis; Polysaccharide Biosynthesis; Protein Glycosylation; Sucrose Biosynthesis; Sugar Biosynthesis; Sugar Nucleotide Biosynthesis; Sugar Phosphate Biosynthesis; Trehalose Biosynthesis; UDP-N-acetyl-D-galactosamine Biosynthesis; UDP-N-acetyl-D-glucosamine Biosynthesis; UDP-sugar Biosynthesis

Pathways whose reactions all fall in this class (180):
- α-dystroglycan glycosylation (8 reactions)
- (Z)-9-tricosene biosynthesis (3 reactions)
- 1,3-β-D-glucan biosynthesis (2 reactions)
- 2-keto-L-gulonate biosynthesis (6 reactions)
- ABH and Lewis epitopes biosynthesis from type 1 precursor disaccharide (11 reactions)
- ABH and Lewis epitopes biosynthesis from type 2 precursor disaccharide (14 reactions)
- acetaldehyde biosynthesis I (1 reactions)
- acetaldehyde biosynthesis II (1 reactions)
- acetan biosynthesis (14 reactions)
- ADP-L-glycero-β-D-manno-heptose biosynthesis (5 reactions)
- ajugose biosynthesis I (galactinol-dependent) (2 reactions)
- ajugose biosynthesis II (galactinol-independent) (3 reactions)
- alginate biosynthesis I (algal) (5 reactions)
- alginate biosynthesis II (bacterial) (9 reactions)
- alkane biosynthesis I (3 reactions)
- alkane biosynthesis II (10 reactions)
- biosynthesis of Lewis epitopes (H. pylori) (13 reactions)
- Calvin-Benson-Bassham cycle (13 reactions)
- carrageenan biosynthesis (2 reactions)
- CDP-4-dehydro-3,6-dideoxy-D-glucose biosynthesis (5 reactions)
- CDP-abequose biosynthesis (1 reactions)
- CDP-ascarylose biosynthesis (4 reactions)
- CDP-D-arabitol biosynthesis (4 reactions)
- CDP-D-mannitol biosynthesis (2 reactions)
- CDP-paratose biosynthesis (3 reactions)
- CDP-tyvelose biosynthesis (4 reactions)
- cellulose biosynthesis (2 reactions)
- chitin biosynthesis (16 reactions)
- chondroitin biosynthesis (5 reactions)
- chondroitin sulfate biosynthesis (17 reactions)
- chondroitin sulfate biosynthesis (late stages) (5 reactions)
- cis-alkene biosynthesis (4 reactions)
- CMP-2-keto-3-deoxy-D-glycero-D-galacto-nononate biosynthesis (6 reactions)
- CMP-3-deoxy-D-manno-octulosonate biosynthesis (7 reactions)
- CMP-8-amino-3,8-dideoxy-D-manno-octulosonate biosynthesis (8 reactions)
- CMP-diacetamido-8-epilegionaminic acid biosynthesis (7 reactions)
- CMP-legionaminate biosynthesis I (11 reactions)
- CMP-legionaminate biosynthesis II (3 reactions)
- CMP-N-acetyl-7-O-acetylneuraminate biosynthesis (4 reactions)
- CMP-N-acetylneuraminate biosynthesis I (eukaryotes) (7 reactions)
- CMP-N-acetylneuraminate biosynthesis II (bacteria) (5 reactions)
- CMP-N-glycoloylneuraminate biosynthesis (1 reactions)
- CMP-pseudaminate biosynthesis (6 reactions)
- CO2 fixation into oxaloacetate (anaplerotic) (2 reactions)
- colanic acid building blocks biosynthesis (19 reactions)
- complex N-linked glycan biosynthesis (plants) (15 reactions)
- complex N-linked glycan biosynthesis (vertebrates) (17 reactions)
- D-mannose degradation (1 reactions)
- D-sorbitol biosynthesis I (3 reactions)
- dermatan sulfate biosynthesis (17 reactions)
- dermatan sulfate biosynthesis (late stages) (4 reactions)
- dTDP-α-D-mycaminose biosynthesis (5 reactions)
- dTDP-β-L-4-epi-vancosamine biosynthesis (8 reactions)
- dTDP-β-L-digitoxose biosynthesis (8 reactions)
- dTDP-β-L-evernitrose biosynthesis (4 reactions)
- dTDP-3-acetamido-α-D-fucose biosynthesis (5 reactions)
- dTDP-3-acetamido-3,6-dideoxy-α-D-glucose biosynthesis (5 reactions)
- dTDP-4-O-demethyl-β-L-noviose biosynthesis (3 reactions)
- dTDP-6-deoxy-α-D-allose biosynthesis (4 reactions)
- dTDP-D-β-fucofuranose biosynthesis (4 reactions)
- dTDP-D-desosamine biosynthesis (6 reactions)
- dTDP-D-forosamine biosynthesis (10 reactions)
- dTDP-D-olivose, dTDP-D-oliose and dTDP-D-mycarose biosynthesis (9 reactions)
- dTDP-D-ravidosamine and dTDP-4-acetyl-D-ravidosamine biosynthesis (6 reactions)
- dTDP-L-daunosamine biosynthesis (5 reactions)
- dTDP-L-megosamine biosynthesis (8 reactions)
- dTDP-L-mycarose biosynthesis (9 reactions)
- dTDP-L-olivose biosynthesis (7 reactions)
- dTDP-L-rhamnose biosynthesis (2 reactions)
- dTDP-N-acetylthomosamine biosynthesis (4 reactions)
- dTDP-N-acetylviosamine biosynthesis (4 reactions)
- fructan biosynthesis (8 reactions)
- GDP-6-deoxy-D-altro-heptose biosynthesis (4 reactions)
- GDP-6-deoxy-D-manno-heptose biosynthesis (2 reactions)
- GDP-6-deoxy-D-talose biosynthesis (4 reactions)
- GDP-D-glycero-α-D-manno-heptose biosynthesis (5 reactions)
- GDP-D-perosamine biosynthesis (3 reactions)
- GDP-D-rhamnose biosynthesis (4 reactions)
- GDP-glucose biosynthesis (5 reactions)
- GDP-L-colitose biosynthesis (8 reactions)
- GDP-L-fucose biosynthesis I (from GDP-D-mannose) (4 reactions)
- GDP-L-fucose biosynthesis II (from L-fucose) (3 reactions)
- GDP-L-galactose biosynthesis (2 reactions)
- GDP-mannose biosynthesis (6 reactions)
- GDP-mycosamine biosynthesis (3 reactions)
- gluconeogenesis I (16 reactions)
- gluconeogenesis II (Methanobacterium thermoautotrophicum) (30 reactions)
- gluconeogenesis III (14 reactions)
- glycogen biosynthesis I (from ADP-D-Glucose) (5 reactions)
- glycogen biosynthesis II (from UDP-D-Glucose) (7 reactions)
- glycogen biosynthesis III (from α-maltose 1-phosphate) (10 reactions)
- glycosaminoglycan-protein linkage region biosynthesis (8 reactions)
- hentriaconta-3,6,9,12,15,19,22,25,28-nonaene biosynthesis (4 reactions)
- heparan sulfate biosynthesis (22 reactions)
- heparan sulfate biosynthesis (late stages) (14 reactions)
- heptadecane biosynthesis (5 reactions)
- homogalacturonan biosynthesis (3 reactions)
- i antigen and I antigen biosynthesis (8 reactions)
- itaconate biosynthesis I (2 reactions)
- itaconate biosynthesis II (3 reactions)
- L-malate degradation II (1 reactions)
- Lipid A-core biosynthesis (E. coli K-12) (16 reactions)
- long-chain fatty acid activation (7 reactions)
- lychnose and isolychnose biosynthesis (5 reactions)
- lycopadiene biosynthesis (7 reactions)
- mannitol biosynthesis (1 reactions)
- mannosylfructose biosynthesis (2 reactions)
- mucin core 1 and core 2 O-glycosylation (10 reactions)
- mucin core 3 and core 4 O-glycosylation (4 reactions)
- O-antigen building blocks biosynthesis (E. coli) (13 reactions)
- pentose phosphate pathway (partial) (3 reactions)
- Primary Cell Wall (6 reactions)
- protein N-glycosylation (bacterial) (11 reactions)
- protein N-glycosylation (Haloferax volcanii) (11 reactions)
- protein N-glycosylation (Methanococcus voltae) (5 reactions)
- protein N-glycosylation initial phase (eukaryotic) (22 reactions)
- protein N-glycosylation processing phase (plants and animals) (22 reactions)
- protein N-glycosylation processing phase (yeast) (5 reactions)
- protein O-[N-acetyl]-glucosylation (2 reactions)
- protein O-glycosylation (Neisseria) (10 reactions)
- protein O-mannosylation I (yeast) (8 reactions)
- protein O-mannosylation II (mammals, core M1 and core M2) (6 reactions)
- protein O-mannosylation III (mammals, core M3) (6 reactions)
- PRPP biosynthesis (1 reactions)
- pyruvate fermentation to ethanol II (2 reactions)
- reductive acetyl coenzyme A pathway II (autotrophic methanogens) (12 reactions)
- stachyose biosynthesis (4 reactions)
- starch biosynthesis (13 reactions)
- stellariose and mediose biosynthesis (6 reactions)
- sucrose biosynthesis I (from photosynthesis) (14 reactions)
- sucrose biosynthesis II (14 reactions)
- sucrose biosynthesis III (6 reactions)
- superpathway of CDP-glucose-derived O-antigen building blocks biosynthesis (14 reactions)
- superpathway of CMP-sialic acids biosynthesis (20 reactions)
- superpathway of dTDP-glucose-derived antibiotic building blocks biosynthesis (26 reactions)
- superpathway of dTDP-glucose-derived O-antigen building blocks biosynthesis (15 reactions)
- superpathway of GDP-mannose-derived O-antigen building blocks biosynthesis (25 reactions)
- superpathway of UDP-glucose-derived O-antigen building blocks biosynthesis (12 reactions)
- superpathway of UDP-N-acetylglucosamine-derived O-antigen building blocks biosynthesis (31 reactions)
- terminal O-glycans residues modification (via type 2 precursor disaccharide) (13 reactions)
- terminal olefins biosynthesis I (1 reactions)
- terminal olefins biosynthesis II (2 reactions)
- trehalose biosynthesis I (4 reactions)
- trehalose biosynthesis II (3 reactions)
- trehalose biosynthesis III (2 reactions)
- trehalose biosynthesis IV (1 reactions)
- trehalose biosynthesis V (5 reactions)
- trehalose biosynthesis VI (2 reactions)
- trehalose biosynthesis VII (2 reactions)
- trehalose degradation II (cytosolic) (3 reactions)
- UDP-α-D-galactofuranose biosynthesis (5 reactions)
- UDP-α-D-galactose biosynthesis (3 reactions)
- UDP-α-D-galacturonate biosynthesis I (from UDP-D-glucuronate) (1 reactions)
- UDP-α-D-galacturonate biosynthesis II (from D-galacturonate) (2 reactions)
- UDP-α-D-glucose biosynthesis I (4 reactions)
- UDP-α-D-glucuronate biosynthesis (from myo-inositol) (7 reactions)
- UDP-α-D-glucuronate biosynthesis (from UDP-glucose) (2 reactions)
- UDP-α-D-xylose biosynthesis (3 reactions)
- UDP-β-L-arabinose biosynthesis I (from UDP-α-D-xylose) (2 reactions)
- UDP-β-L-arabinose biosynthesis II (from β-L-arabinose) (6 reactions)
- UDP-β-L-rhamnose biosynthesis (4 reactions)
- UDP-2,3-diacetamido-2,3-dideoxy-α-D-mannuronate biosynthesis (5 reactions)
- UDP-D-apiose biosynthesis (from UDP-D-glucuronate) (1 reactions)
- UDP-N,N'-diacetylbacillosamine biosynthesis (4 reactions)
- UDP-N-acetyl-α-D-fucosamine biosynthesis (3 reactions)
- UDP-N-acetyl-α-D-galactosaminuronate biosynthesis (2 reactions)
- UDP-N-acetyl-α-D-mannosaminouronate biosynthesis (2 reactions)
- UDP-N-acetyl-α-D-quinovosamine biosynthesis (3 reactions)
- UDP-N-acetyl-β-L-fucosamine biosynthesis (4 reactions)
- UDP-N-acetyl-β-L-quinovosamine biosynthesis (4 reactions)
- UDP-N-acetyl-D-galactosamine biosynthesis I (2 reactions)
- UDP-N-acetyl-D-galactosamine biosynthesis II (15 reactions)
- UDP-N-acetyl-D-galactosamine biosynthesis III (8 reactions)
- UDP-N-acetyl-D-glucosamine biosynthesis I (9 reactions)
- UDP-N-acetyl-D-glucosamine biosynthesis II (12 reactions)
- UDP-sugars interconversion (14 reactions)
- UDP-yelosamine biosynthesis (4 reactions)
- xanthan biosynthesis (12 reactions)
- xylogalacturonan biosynthesis (1 reactions)
- xyloglucan biosynthesis (10 reactions)